3''-dehydropuerarin (cpd48298) in ModelSEED biochemistry

formula C21H17O9, charge -1, mass 414.368; SMILES O=C1[C@@H](O)[C@H](c2c([O-])ccc3c(=O)c(-c4ccc(O)cc4)coc23)O[C@H](CO)[C@H]1O; InChIKey LLPCWHBATNIIFS-QTRJSKNGSA-M

MetaCyc CPD-25753

Formed in:
- Puerarin + 3-dehydro-alpha-D-glucose <=> D-Glucose + 3''-dehydropuerarin (rxn58784)
Consumed in:
- 3''-dehydropuerarin <=> Daidzein + (2R,3R)-3,5-dihydroxy-2-(hydroxymethyl)-2,3-dihydropyran-4-one (rxn57042)